Biguanide antidiabetic
KEGG drug group DG01684

[Class]
Antidiabetic agent
DG01685  Insulin sensitizer
DG02044  Hypoglycemic agent

[Members]
Phenformin
D08351  Phenformin (BAN)
D08352  Phenformin hydrochloride
Metformin
D04966  Metformin (USAN/INN)
D00944  Metformin hydrochloride (JP18/USP)  <JP/US>
Buformin
D00595  Buformin (USAN/INN)
D02206  Buformin hydrochloride (JP18)
D04103  Etoformin hydrochloride (USAN)

[Comment]
Insulin sensitizer
ATC code: A10BA
